Organism: Escherichia coli K-12 MG1655
EC: 6.3.5.2
General function: Involved in GMP synthase (glutamine-hydrolyzing) activity
Specific function: Catalyzes the synthesis of GMP from XMP

## Reactions
6-Thioxanthine 5'-monophosphate + Adenosine triphosphate + L-Glutamine + Water <=> 6-Thioguanosine monophosphate + Adenosine monophosphate + Pyrophosphate + L-Glutamate

## Pathways
purine nucleotides de novo biosynthesis (PW000910); purine nucleotides de novo biosynthesis 1435709748 (PW000960); purine nucleotides de novo biosynthesis 2 (PW002033)

## Metabolites
Adenosine monophosphate; Adenosine triphosphate; Ammonia; Guanosine monophosphate; Hydrogen ion; L-Glutamate; L-Glutamine; Pyrophosphate; Water; Xanthylic acid

## Gene Ontology
Function: adenyl nucleotide binding; adenyl ribonucleotide binding; ATP binding; binding; carbon-nitrogen ligase activity, with glutamine as amido-N-donor; catalytic activity; GMP synthase (glutamine-hydrolyzing) activity; ligase activity; ligase activity, forming carbon-nitrogen bonds; nucleoside binding; purine nucleoside binding
Process: biosynthetic process; cellular amino acid and derivative metabolic process; cellular amino acid metabolic process; cellular metabolic process; cellular nitrogen compound metabolic process; glutamine family amino acid metabolic process; glutamine metabolic process; GMP biosynthetic process; metabolic process; nitrogen compound metabolic process; nucleobase, nucleoside and nucleotide metabolic process; nucleobase, nucleoside, nucleotide and nucleic acid metabolic process; nucleoside phosphate metabolic process; nucleotide metabolic process; purine nucleoside monophosphate biosynthetic process; purine nucleotide biosynthetic process; purine nucleotide metabolic process; purine ribonucleoside monophosphate biosynthetic process

## References
PMID 9278503, PMID 9890911, PMID 16738553, PMID 10856643, PMID 1736096, PMID 8548458, PMID 3894345, PMID 9205837, PMID 2982857

Protein: GMP synthase [glutamine-hydrolyzing] (guaA, b2507, UniProt P04079); also called GMP synthetase, GMPS, Glutamine amidotransferase